Compound: Lipooligosaccharide
KEGG compound C19596
Also called: LOS

Pathways:
  Cationic antimicrobial peptide (CAMP) resistance (map01503)
  Pertussis (map05133)

Cross-references:
  PubChem: 124490267
